Pathway: chorismate biosynthesis
Organism: Rhizorhabdus wittichii (strain DSM 6014 / CCUG 31198 / JCM 15750 / NBRC 105917 / EY 4224 / RW1) (Sphingomonas wittichii)

Class: Metabolic intermediate biosynthesis

Sub-pathway: chorismate from D-erythrose 4-phosphate and phosphoenolpyruvate
Step 7 of 7: Chorismate synthase, gene aroC (Swit_4770), UniProt A5VFP1, EC 4.2.3.5
  5-O-(1-carboxyvinyl)-3-phosphoshikimate = chorismate + phosphate [RHEA:21020]
  Cofactors: FMNH2
  Function: Catalyzes the anti-1,4-elimination of the C-3 phosphate and the C-6 proR hydrogen from 5-enolpyruvylshikimate-3-phosphate (EPSP) to yield chorismate, which is the branch point compound that serves as the starting substrate for the three terminal pathways of aromatic amino acid biosynthesis. This reaction introduces a second double bond into the aromatic ring system.
  Evidence for the pathway: by sequence model
